Pathway figure: Dihydroceramide accumulation and reactive oxygen species are distinct and non essential events in 4-HPR mediated leukemia cell death
Paper: Dihydroceramide accumulation and reactive oxygen species are distinct and non essential events in 4-HPR mediated leukemia cell death. Aintzane Apraiz, et al. Biochem Cell Biol. ;90(2):209-223. PMC3663831, F1

Caption: Thicker arrows pointing out the pathway analyzed in the present study. SPT, Serine PalmitoylTransferase; dhSph, dihydrosphingosine (=sphinganine); DES, dihydroceramide desaturase; dhCer, dihydroceramide; Cer, ceramide; Complex dhSL, complex dihydrosphingolipids (including dihydrosphingomyelin, dihydroglucoceramide and derivatives); Complex SL, complex sphingolipids (sphingomyelin, glucoceramide and derivatives); Sph, sphingosine.
